Farnesyl pyrophosphate synthase (gene FDPS, UniProt Q8WMY2, HMDBP12179); also called FPP synthase, FPS, (2E,6E)-farnesyl diphosphate synthase, Dimethylallyltranstransferase, Farnesyl diphosphate synthase, Geranyltranstransferase

Organism: Bos taurus
EC: 2.5.1.10, 2.5.1.1
Specific function: Key enzyme in isoprenoid biosynthesis which catalyzes the formation of farnesyl diphosphate (FPP), a precursor for several classes of essential metabolites including sterols, dolichols, carotenoids, and ubiquinones. FPP also serves as substrate for protein farnesylation and geranylgeranylation. Catalyzes the sequential condensation of isopentenyl pyrophosphate with the allylic pyrophosphates, dimethylallyl pyrophosphate, and then with the resultant geranylpyrophosphate to the ultimate product farnesyl pyrophosphate (By similarity).
Domains: polyprenyl_synt (PF00348)

Reactions:
reaction R01658 (experimental data)
reaction R02003 (experimental data)

Associated metabolites:
Ubiquinones

Pathways:
farnesyl diphosphate biosynthesis; geranyl diphosphate biosynthesis; Human T-cell leukemia virus 1 infection (map05166); Influenza A (map05164); Terpenoid backbone biosynthesis (map00900)

Gene Ontology:
Biological process: cholesterol biosynthetic process; geranyl diphosphate biosynthetic process; viral reproduction; farnesyl diphosphate biosynthetic process
Cellular component: cytoplasmic vesicle
Molecular function: geranyltranstransferase activity; dimethylallyltranstransferase activity; metal ion binding

References:
PMID 11773414